FIP200 ubiquitination by TRIM21 leading to autophagy inhibition (Human)
Organism: Homo sapiens
Type: Gene Ontology causal activity model

Activities in causal order:
1. protein-lysine N-methyltransferase activity, enabled by SETD2 [direct assay: PMID 28753426]
   input: RB1CC1 [PMID 36359729]
   occurs in: cytoplasm [PMID 36359729]
   part of: positive regulation of autophagy [PMID 36359729]
   directly negatively regulates (-) step 2 (TRIM21 ubiquitin protein ligase activity) [direct assay: PMID 28753426]

2. ubiquitin protein ligase activity, enabled by TRIM21 [direct assay: PMID 36359729]
   input: RB1CC1 [PMID 36359729]
   occurs in: cytoplasm [PMID 36359729]
   part of: protein K48-linked ubiquitination (part of proteasomal protein catabolic process) [PMID 36359729]
   directly negatively regulates (-) step 3 (RB1CC1 protein kinase binding) [direct assay: PMID 36359729]

3. protein kinase binding, enabled by RB1CC1 (part of Atg1/ULK1 kinase complex) [direct assay: PMID 19211835]
   input: ULK1 [PMID 19211835]
   part of: autophagosome assembly [PMID 28890335]

Gene products: RB1CC1, SETD2, TRIM21, ULK1